Caption: De novo biosynthetic pathway for the synthesis of pyrimidine nucleotides through the direct nucleosidation of orotic acid with 5-phosphoribosyl-diphosphate.
Paper: Orotidine-Containing RNA: Implications for the Hierarchical Selection (Systems Chemistry Emergence) of RNA. Eun-Kyong Kim, et al. Chemistry. 2017 Sep 12;23(51):12668-12675. PMC6311447, F1
Pathway figure: De novo biosynthetic pathway for the synthesis of pyrimidine nucleotides through the direct nucleosidation of orotic acid with 5-phosphoribosyl-diphosphate
